Reaction: Reduced glutathione + [Glu(-Cys)]n-Gly <-> Glycine + [Glu(-Cys)]n+1-Gly (SABIO-RK)
KEGG Reaction: R03956
MetaNetX Reaction: MNXR148473

Arabidopsis thaliana: glutathione gamma-glutamylcysteinyltransferase (EC 2.3.2.15), PCS1 (Q9S7Z3). Source: Phytochelatin synthase catalyzes key step in turnover of glutathione conjugates (PMID 12620355).
  [Glu(-Cys)]n-Gly + Reduced glutathione => [Glu(-Cys)]n+1-Gly + Glycine; cofactor Cd2+; rate law Inhibition; recombinant; pH 8.2, 35 °C; kcat 1.8e-12 ± 2e-13 katal, concentration(Cd2+) 3e-05 M, concentration(Reduced glutathione) 0.001 M
Silene cucubalus: glutathione gamma-glutamylcysteinyltransferase (EC 2.3.2.15). Source: Phytochelatin synthase catalyzes key step in turnover of glutathione conjugates (PMID 12620355).
  Reduced glutathione + [Glu(-Cys)]n-Gly => Glycine + [Glu(-Cys)]n+1-Gly; cofactor Cd2+; pH 8.2, 35 °C; concentration(Cd2+) 0.0001 M, Km(Reduced glutathione) 0.0075 M
Silene cucubalus: glutathione gamma-glutamylcysteinyltransferase (EC 2.3.2.15). Source: Phytochelatins, the heavy-metal-binding peptides of plants, are synthesized from glutathione by a specific gamma-glutamylcysteine dipeptidyl transpeptidase (phytochelatin synthase) (PMID 16594069).
  [Glu(-Cys)]n-Gly + Reduced glutathione => Glycine + [Glu(-Cys)]n+1-Gly; activated by Cd2+; pH 8, 35 °C; specific enz. activity 4.63e-07 katal g^-1, concentration(Cd2+) 0.0001 M, concentration(Reduced glutathione) 0 to 0.02 M, kcat 0.2 s^-1, Km(Reduced glutathione) 0.0067 M